SDHAF2 (succinate dehydrogenase complex assembly factor 2)
Signalling relations curated in SPIKE. Organism: Homo sapiens.

- Interacts with: CCDC90B (Y2H) [PMID 16169070]; IMMT (Y2H) [PMID 16169070]; EEF1A1 (Y2H) [PMID 16169070]; PIK3R4 (Y2H) [PMID 16169070]; ELP1 (Y2H) [PMID 16169070]